Kinetic measurements of one enzymatic reaction
Escherichia coli: 2-dehydropantoate 2-reductase (EC 1.1.1.169), panE (P0A9J4). Source: Substrate specificity and kinetic isotope effect analysis of the Eschericia coli ketopantoate reductase (PMID 14503879).
  - forward direction; rate law Michaelis-Menten; pH 7.5, 25 °C; Km(3'-NADPH) 7.5e-05 ± 2e-05 M, concentration(2-Dehydropantoate) 0.001 M

Reaction: 2-Dehydropantoate + 3'-NADPH <-> (R)-Pantoate + 3'-NADP+ (SABIO-RK)